Relations of Homo sapiens KCNJ16 in HumanCyc, through Pathway Commons
Pathway Commons derived these pairs by rule from the database's reactions. Any PMIDs belong to those reactions, and may not test the pair.

KCNJ16 catalyses a step that follows the step catalysed by SLC24A1.
KCNJ16 catalyses a step that precedes the step catalysed by SLC24A1.
KCNJ16 controls transport of the chemical potassium(1+) [PMID 9023774, 9230439, 9452476, 9831708, 10025409, 10219239 and 51 more].